Curated chemical-gene interactions, Comparative Toxicogenomics Database
Organism: Mus musculus

Interactions in context:
- the compound binds to and results in increased activity of AHR protein (PMID 15099731)

Compound: 2,4,5,2',4',5'-hexabromobiphenyl (MeSH C018566)
